Pathway figure: Glutathionylation chemistry promotes interleukin-1 beta-mediated glycolytic reprogramming and pro-inflammatory signaling in lung epithelial cells
Paper: Glutathionylation chemistry promotes interleukin-1 beta-mediated glycolytic reprogramming and pro-inflammatory signaling in lung epithelial cells. Reem Aboushousha, et al. FASEB J. ;35(5):e21525-e21525. PMC8073242, F6
Possible Homo sapiens genes, matched automatically to the figure's text: HK1, GPI, TPI1, PGK1, ALDOA, ENO1, GAPDH, PKM, PGAM1, LDHA, CTRL, GLRX, IL1B
Possible Mus musculus genes, matched automatically to the figure's text: Hk1, Tpi1, Pgk1, Aldoa, Eno1, Gapdh, Pkm, Pgam1, Ldha, Ctrl, Glrx, Il1b

Caption: 13C-glucose carbon tracing confirms increases in glycolysis in epithelial cells lacking Glrx. A, Schematic for glycolysis pathway highlighting metabolites that are differentially regulated 24 hours poststimulation with IL1B and in airway basal cells lacking Glrx. Heavy metabolites are depicted as + 3 and + 6 and presented with hash marks. Solid color panels represent the unlabeled portion of each metabolite. ## Metabolites measured are hexose-6 phosphate (top) and phosphoglycerate (bottom). B, Levels of secreted lactate (in mM) in cell culture supernatant of airway basal cells. C, Schematic for metabolites in the TCA cycle. Heavy metabolites are depicted as + 2, +3, and + 5 and presented with hash marks. Solid color panels represent the unlabeled portion of each metabolite. Statistics in this figure represent only the heavy portion of the metabolites, with the exception of lactate in panel B. *P < .05, ** P < .01, *** P < .001, **** P < .0001 (ANOVA)
